# (R)-citramalate synthase
KEGG ortholog K09011
Symbol: cimA
EC: 2.3.3.21

## Reactions catalysed
- Acetyl-CoA + Pyruvate + H2O <=> (R)-2-Methylmalate + CoA (R07399)

## Pathways
- Valine, leucine and isoleucine biosynthesis (map00290)
- C5-Branched dibasic acid metabolism (map00660)
- Metabolic pathways (map01100)
- 2-Oxocarboxylic acid metabolism (map01210)
- Biosynthesis of amino acids (map01230)

## Modules
- Isoleucine biosynthesis, pyruvate => 2-oxobutanoate (M00535)

## Functional classification
- Enzymes > 2. Transferases > 2.3  Acyltransferases > 2.3.3  Acyl groups converted into alkyl groups on transfer > 2.3.3.21  (R)-citramalate synthase
- Enzymes of 2-oxocarboxylic acid metabolism [br01601.html] > 2-Oxoacid chain elongation

## Cross-references
- COG: COG0119
- GO: 0043714

## References
- Howell DM et al. (R)-citramalate synthase in methanogenic archaea. J Bacteriol 181:331-3 (1999) PMID:9864346
